Map3k7: innate immunity interactions
Curated in InnateDB. Organism: Mus musculus.

Map3k7 physically associates with Map3k7 (physical association). anti tag coimmunoprecipitation, epithelial cell, embryonic kidney cell line, PMID 25028512
PRKACA phosphorylates Map3k7 (phosphorylation reaction; PRKACA as enzyme, Map3k7 as enzyme target). protein kinase assay, PMID 25028512
PRKX phosphorylates Map3k7 (phosphorylation reaction; PRKX as enzyme, Map3k7 as enzyme target). protein kinase assay, PMID 25028512